Category: PDGFRB
Organism: Homo sapiens
Source: CancerGeneCensus, translocation partner

Members (5):
NIN, PDE4DIP, RABEP1, SPECC1, TRIP11